Possible Homo sapiens genes, matched automatically to the figure's text: AIMP2, BAX, BCL2, MAPK8, MAPK9, MAPK10, KRAS, HRAS, NRAS, ZHX2, ARAF, BRAF, RAF1, MAPK1, MAPK3, MAPK11, MAPK12, MAPK13, MAPK14, EPHB2, CRK, GRAP2, AHSA1, POLDIP2

Caption: Mitogen-activated protein kinase (MAPK) mediated apoptotic pathway of pancreatic cancer induced by herbal medicines.
Paper: Apoptosis Triggering, an Important Way for Natural Products From Herbal Medicines to Treat Pancreatic Cancers. Meiyan Li, et al. Front Pharmacol. 2021;12:796300. PMC8863938, F6
Pathway figure: Apoptosis Triggering, an Important Way for Natural Products From Herbal Medicines to Treat Pancreatic Cancers
